Pathway figure: Model of the intersection of PD vulnerability pathways with DA metabolism at presynapse, promoting aSyn aggregation
Paper: The Convergence of Alpha-Synuclein, Mitochondrial, and Lysosomal Pathways in Vulnerability of Midbrain Dopaminergic Neurons in Parkinson’s Disease. Georgia Minakaki, et al. Front Cell Dev Biol. 2020;8:580634. PMC7767856, FIGURE 2

Caption: Potential model of the intersection of PD vulnerability pathways with DA metabolism at presynapse, promoting aSyn aggregation. Pre-synaptic calcium influx (via Cav1.3 calcium channels) drives mitochondrial oxidative phosphorylation (OxPhos), energetically supporting DA sequestration (thick green arrow) and consecutively neurotransmission. Synaptic vesicles (SVs) are loaded with DA neurotransmitter by VMAT-2, which transports cytosolic DA into the SV in exchange of H+ provided by the action of the H+-ATPase. Following release, synaptic vesicle endocytosis (SVE) replenishes SVs; however, PD-linked deficits in this pathway can limit the SV availability (thick red line). Because of ongoing DA biosynthesis (TH-catalyzed conversion of tyrosine to L-DOPA), impairment of DA sequestration into SVs leads to the accumulation of DA in the cytosol (thick red line). Subsequent build-up of oxidized DA metabolites (yellow highlight) in the cytosol disturbs aSyn homeostasis and leads to neurotoxicity. Specifically, cytosolic DA oxidation, catalyzed by iron (Fe3+), can lead to increased oxidized DA derivatives (oxDA), as well as increased levels of the neurotoxic metabolite DOPAL, catalyzed by MAO, further oxidized to DOPAL-Q (thick red arrows). aSyn oligomerization by DOPAL/-Q entails formation of adducts, whereas binding of DA-Q, calcium, and iron also promote the formation of aSyn oligomers/aggregates. Neuronal detoxification from DOPAL is mediated by ALDH1A1, which catalyzes its conversion to the non-toxic metabolite DOPAC (thin green arrow). Moreover, DA-Q and iron are removed from the cytosol over time by sequestration to the dark pigment neuromelanin at the soma (black intermittent arrow), enclosed within membranes, which can be neuroprotective under physiological conditions.
